Automatic matches of the figure's words to Homo sapiens gene names (unchecked): CFTR, EEF2, MTOR

Caption: Proposed role for AMPK in the kidney in coupling catabolic pathways requiring ATP hydrolysis (primarily sodium transport) with metabolic pathways leading to ATP synthesis (primarily fatty acid and glucose oxidation). +, Activating pathway; −, inhibitory pathway.
Paper: Role of the energy sensor AMP-activated protein kinase in renal physiology and disease. Kenneth R. Hallows, et al. Am J Physiol Renal Physiol. 2010 May;298(5):F1067-F1077. PMC2867412, F2
Pathway figure: Proposed role for AMPK in the kidney in coupling catabolic pathways requiring ATP hydrolysis (primarily sodium transport) with metabolic pathways leading to ATP synthesis (primarily fatty acid and glucose oxidation)
